An enzyme

Reaction:
  UDP-glucose + salicyl alcohol = UDP + salicin

Reactions in KEGG:
  UDP-glucose + Salicyl alcohol <=> UDP + Salicin (R03558)

Substrates:
  UDP-glucose; salicyl alcohol

Products:
  UDP; salicin

The enzyme described above: salicyl-alcohol beta-D-glucosyltransferase
EC 2.4.1.172
Class: Transferases > Glycosyltransferases > Hexosyltransferases
Systematic name: UDP-glucose:salicyl-alcohol beta-D-glucosyltransferase
Also called: uridine diphosphoglucose-salicyl alcohol 2-glucosyltransferase; UDPglucose:salicyl alcohol phenyl-glucosyltransferase

History:
  EC 2.4.1.172 created 1989

References:
  Mizukami H et al. Partial-purification and characterization of UDP-glucose-salicyl alcohol glucosyltransferase from Gardeni jasminoides cell-cultures. Planta Med 1985:104-107 (1985)
